Atp8b1 (MGI:MGI:1859665)
GO-CAM causal activity model. Organism: Mus musculus.

Annotated activities:
- Atp8b1 has cardiolipin binding [PMID 20852622]
- Atp8b1 has lipid carrier activity [PMID 20852622]
- Atp8b1 acts causally upstream of or within bile acid metabolic process [PMID 14976163]
Other statements:
- Atp8b1 (located in plasma membrane (part of pulmonary alveolar type 2 cell)) [PMID 20852622]